EC 4.2.2.2: pectate lyase (BRENDA) (part 5 of 9)
Reaction: Eliminative cleavage of (1->4)-alpha-D-galacturonan to give oligosaccharides with 4-deoxy-alpha-D-galact-4-enuronosyl groups at their non-reducing ends

Protein in Fusarium verticillioides: studied in [Dixit 2004, Niture 2008, Payasi 2009]
Substrates and products in Fusarium verticillioides: digalacturonic acid -> ? [Niture 2008]; pectin -> ? [Niture 2008, Payasi 2009]; polygalacturonate -> unsaturated galacturonides [Niture 2008]; trigalacturonic acid -> ? [Niture 2008]; polygalacturonate -> unsaturated oligogalacturonides (pectate lyase cleaves the alpha-1,4 glycosidic bonds of polygalacturonate via a beta-elimination reaction) [Payasi 2009]
Metals and ions in Fusarium verticillioides: Ca2+ (optimum Ca2+ concentration at 0.6 mM) [Payasi 2009]
kcat in Fusarium verticillioides: 6.6 s-1 for digalacturonic acid [Niture 2008]; 21 s-1 for Pectin [Niture 2008]; 65.95 s-1 for trigalacturonic acid [Niture 2008]; 110.6 s-1 for Pectin [Niture 2008]; 131.5 s-1 for Polygalacturonate [Niture 2008]
Localisation in Fusarium verticillioides: extracellular (54% of the pectate lyase protein is present in the active state at pH 8) [Niture 2008]; intracellular (more than 86% of the pectate lyase protein is present in the active state at pH 8) [Niture 2008]
Source tissue in Fusarium verticillioides: culture medium (54% of the extracellular pectate lyase protein is present in the active state at pH 8) [Niture 2008]; in infected host tissue 0.84%-13.4% of the pectate lyase protein is present in active state [Niture 2008]
Molecular weight in Fusarium verticillioides: 10600 Da (ultracentrifugation) [Payasi 2009]; 11000 Da (gel filtration) [Payasi 2009]; 12100 Da (SDS-PAGE) [Payasi 2009]
pH optimum in Fusarium verticillioides: 8.5 [Payasi 2009]
pI in Fusarium verticillioides: 9.1 (isoelectric focusing) [Payasi 2009]
Thermal stability in Fusarium verticillioides: 40 °C (10 min, stable) [Dixit 2004]; 45 °C (10 min, about 10% loss of activity) [Dixit 2004]; 50 °C (10 min, about 35% of maximal activity) [Dixit 2004]; 55 °C (10 min, about 80% of maximal activity) [Dixit 2004]; 75 °C (10 min, thermal denaturation is reversible) [Dixit 2004]
Stability in Fusarium verticillioides: the enzyme is reversibly unfolded by urea and guanidine-HCl at its optimal pH of 8.5 [Dixit 2004]
Purification in Fusarium verticillioides: affinity column chromatography and gel filtration [Payasi 2009]
Renaturation in Fusarium verticillioides: thermal denaturation at 75°C for 10 min is reversible. The enzyme is reversibly unfolded by urea and guanidine-HCl at its optimal pH of 8.5 [Dixit 2004]
Application in Fusarium verticillioides: agriculture (during infection controlling of pectate lyase and pectin lyase activities by host sap pH or oligogalacturonides would be the best mechanism to control Fusarium colonization or infection) [Niture 2008]
Names used in Fusarium verticillioides: PelA [Payasi 2009]

Protein in Dickeya dadantii: studied in [Yang 2008]; nine pel genes, pelA to pelE, pelI, pelL, pelX, and pelZ [Yamazaki 2011]; gene pelN [Hassan 2013]
Substrates and products in Dickeya dadantii: PelN acts synergistically with other pectate lyases in the organism, activity comparisons, overview [Hassan 2013]
Metals and ions in Dickeya dadantii: Fe2+ (required for activity, optimal at 0.1 to 0.3mM) [Hassan 2013]; no activation by Ca2+, Co2+, Cu2+, Mg2+, Mn2+, Ni2+, Zn2+, or Ba2+, [Hassan 2013]
Inhibitors (-) in Dickeya dadantii: EDTA (complete inhibition) [Hassan 2013]; PelN is only weakly affected by the degree of pectin methyl esterification [Hassan 2013]
Specific activity in Dickeya dadantii: PelN acts synergistically with other pectine lyases in the organism, activity comparisons, overview [Hassan 2013]
Function in Dickeya dadantii: malfunction (type II secretion system-deficient mutant of Dickeya dadantii 3937, A1919, DELTA ouC, loses the capability to promote the multiplication of EDL933, whereas Ech159, DELTApoS, a stress-responsive sigma-factor RpoS-deficient mutant, increases EDL933 proliferation on lettuce leaves 2fold mor than the wild-type strain. Mutant A1919 is completely deficient in the secretion of pectate lyases, which play a major role in plant tissue maceration) [Yamazaki 2011]; RpoS, the general stress response sigma-factor involved in cell survival in suboptimal conditions, plays a role in EDL933 proliferation by controlling the production of pectate lyases in Dickeya dadantii 3937, e.g. via negative regulation of pelD promoter activity [Yamazaki 2011]; physiological function (the influence of the virulence mechanisms of Dickeya dadantii strain 3937, a broad-host-range phytopathogen, on the proliferation of the human pathogen Escherichia coli O157:H7 EDL933 on postharvest lettuce, strain 3937 promotes the multiplication of EDL933, overview) [Yamazaki 2011]; evolution (Dickeya dadantii pectate lyases belong to different families, namely, PL1, PL2, PL3, and PL9, PelN belongs to the PL9 family. The PelN orthologue is encoded by all of the sequenced genomes of the Dickeya and Pectobacterium species. The PelN structural model, constructed on the basis of the PelL structure, suggests that the PelL global topology and its catalytic amino acids are conserved in PelN. Notable differences concern the presence of additional loops at the PelN surface, and the replacement of PelL charged residues, involved in substrate binding, by aromatic residues in PelN) [Hassan 2013]; malfunction (no significant difference is detected after infection of potato tubers, but a weak decrease in the degree of maceration of chicory leaves is caused by the pelN mutant compared to the wild-type strain) [Hassan 2013]; the PelN structural model, constructed on the basis of the PelL structure, suggests that the PelL global topology and its catalytic amino acids are conserved in PelN. Notable differences concern the presence of additional loops at the PelN surface, and the replacement of PelL charged residues, involved in substrate binding, by aromatic residues in PelN [Hassan 2013]
Expression in Dickeya dadantii: down-regulated (RpoS downregulates pelD expression of in planta, RpoS negatively regulates pelD promoter activity) [Yamazaki 2011]; down-regulated (the pelN expression is comtrolled by the repressors KdgR and PecS and is affected by different environmental conditions, such as pH, osmolarity, and temperature) [Hassan 2013]; up-regulated (the enzyme expression is controlled and activated by activator GacA) [Hassan 2013]
Localisation in Dickeya dadantii: extracellular (the enzyme is secreted) [Yamazaki 2011]; extracellular (the enzyme is secreted by the Out system) [Hassan 2013]
Variants in Dickeya dadantii: in a gacA deletion mutant the production of pectate lyase, protease, and cellulase is diminished in mutant cells compared with the wild-type cells [Yang 2008]; construction of mutants, type II secretion system-deficient mutant of Dickeya dadantii 3937, A1919, DELTA ouC, loses the capability to promote the multiplication of EDL933, whereas Ech159, DELTApoS, a stress-responsive sigma-factor RpoS-deficient mutant, increases EDL933 proliferation on lettuce leaves 2fold mor than the wild-type strain. Mutant A1919 is completely deficient in the secretion of pectate lyases, which play a major role in plant tissue maceration [Yamazaki 2011]
pH optimum in Dickeya dadantii: 7.4 [Hassan 2013]
Temperature optimum in Dickeya dadantii: 37 °C (assay at) [Hassan 2013]
Thermal stability in Dickeya dadantii: 50 °C (recombinant enzyme, 90 min, 50% activity remaining) [Hassan 2013]
Stability in Dickeya dadantii: PelN stability is not at all, or only weakly, increased by the addition of Fe2+ or polygalacturonate [Hassan 2013]
Cloning in Dickeya dadantii: gene pelN, overexpression in Escherichia coli strain BL21(DE3) in the periplasmic space from pNA13 [Hassan 2013]
Application in Dickeya dadantii: molecular biology (virulence factors, including pectate lyase (Pel),exoprotease, tabtoxin, and syringomycin production, are found to be regulated by GacS/GacA homologues in phytopathogens) [Yang 2008]
Names used in Dickeya dadantii: pectate lyase [Yang 2008]; Pel [Yang 2008, Yamazaki 2011]; PelN [Hassan 2013]

Protein in Mrakia frigida: Alpine strain A15; Siberian strain AG25 [Margesin 2005]
Metals and ions in Mrakia frigida: Ca2+ (enzyme from Alpine strain A15 completely loses activity in absence of Ca2+) [Margesin 2005]; Ca2+ (enzyme from Siberian strain AG25 completely loses activity in absence of Ca2+) [Margesin 2005]
Inhibitors (-) in Mrakia frigida: EDTA (1 mM, enzyme from Alpine strain A15 loses 67% of initial activity, complete inactivation at 10 mM; 1 mM, enzyme from Siberian strain AG25 loses 85% of initial activity, complete inactivation at 10 mM) [Margesin 2005]; SDS (strong inhibition of enzyme from Alpine strain A15; strong inhibition of enzyme from Siberian strain AG25) [Margesin 2005]
Localisation in Mrakia frigida: extracellular [Margesin 2005]
Source tissue in Mrakia frigida: culture medium (enzyme is detected in the late logarithmic growth phase, enzyme production is highest in the early stationary growth phase. The Alpine strain A15 produces high amounts of enzyme only at a cultivation temperature of 1-10°C, with a maximum of enzyme production at 5°C. Enzyme production by the Siberian strain AG25 is approximately twice as high than production by the Alpine strain A15) [Margesin 2005]; culture medium (enzyme is detected in the late logarithmic growth phase, enzyme production is highest in the early stationary growth phase. The Siberian strain AG25 produces the enzyme over the growth temperature range of 1-20°C, with a maximum of enzyme production at 1°C. Enzyme production by the Siberian strain AG25 is approximately twice as high than production by the Alpine strain A15) [Margesin 2005]
Subunits in Mrakia frigida: x * 37500, enzyme from Alpine strain A15, SDS-PAGE [Margesin 2005]; x * 38000, Siberian strain AG25, SDS-PAGE [Margesin 2005]
Molecular weight in Mrakia frigida: 37500 Da (x * 37500, enzyme from Alpine strain A15, SDS-PAGE) [Margesin 2005]; 38000 Da (x * 38000, Siberian strain AG25, SDS-PAGE) [Margesin 2005]
pH optimum in Mrakia frigida: 8.5 (enzyme from Siberian strain AG25) [Margesin 2005]; 9 (enzyme from Alpine strain A15) [Margesin 2005]
pH range in Mrakia frigida: 7.5-9.5 (pH 7.5: enzyme from Alpine strain A15 shows about 40% of maximal activity, pH 9.5: enzyme from Alpine strain A15 shows about 60% of maximal activity) [Margesin 2005]; 7.5-9.5 (pH 7.5: enzyme from Siberian strain AG25 shows about 40% of maximal activity, pH 9.0: enzyme from Siberian strain AG25 shows about 75% of maximal activity, pH 9.5: enzyme from Siberian strain AG25 shows about 25% of maximal activity) [Margesin 2005]
Temperature optimum in Mrakia frigida: 30 °C (enzyme from Alpine strain A15) [Margesin 2005]; 30 °C (enzyme from Siberian strain AG25) [Margesin 2005]
Temperature range in Mrakia frigida: 15-40 °C (15°C: about 40% of maximal activity, enzyme from Alpine strain A15, 35°C: enzyme from Alpine strain shows about 80% of maximal activity, 40°C: enzyme from Alpine strain shows about 55% of maximal activity) [Margesin 2005]; 15-40 °C (15°C: enzyme from Siberian strain AG25 shows about 40% of maximal activity, 35°C: enzyme from Siberian strain AG25 shows about 45% of maximal activity, 40°C: enzyme from Siberian strain AG25 shows about 10% of maximal activity) [Margesin 2005]
pH stability in Mrakia frigida: 9-10 (1 h, 35-40% loss of activity, enzyme from Alpine strain A15 and Siberian strain AG25) [Margesin 2005]; 9-10 (1 h, 35-40% loss of activity, enzyme from Siberian strain AG25) [Margesin 2005]
Thermal stability in Mrakia frigida: 2 °C (48 h, enzyme from Alpine strain A15 loses 21% of initial activity) [Margesin 2005]; 2 °C (48 h, enzyme from Siberian strain AG25 loses 5% of initial activity) [Margesin 2005]; 30 °C (pH 9.0, 15 min, enzyme from Alpine strain A15 loses 40% of initial activity) [Margesin 2005]; 30 °C (pH 9.0, 15 min, enzyme from Siberian strain AG25 loses 35% of initial activity) [Margesin 2005]; 40 °C (pH 9.0, 15 min, enzyme from Alpine strain A15 loses 10% of initial activity) [Margesin 2005]; 40 °C (pH 9.0, 15 min, enzyme from Siberian strain AG25 loses 95% of initial activity) [Margesin 2005]
Stability in Mrakia frigida: enzyme from Alpine strain A15 is stable up to fourfold freezing and thawing [Margesin 2005]; enzyme from Siberian strain AG25 is stable up to fourfold freezing and thawing [Margesin 2005]

Protein in Paenibacillus sp.: studied in [Soriano 2005]; pelN (W8CR80) (gene pelN) [Li 2014]
Natural substrates and products in Paenibacillus sp.: pectin -> ? [Li 2014]; polygalacturonic acid -> ? [Li 2014]
Substrates and products in Paenibacillus sp.: PelN exhibits relatively high activity on methylated substrates. On pectin with relatively low degree (20-34%) of methylation, the remaining specific activity of PelN is approximately 100% of that on polygalacturonic acid. Highly methylated pectin (55-70%) results in slight inhibition of the PelN activity to 74% [Li 2014]
Metals and ions in Paenibacillus sp.: Ca2+ (required, 7.3fold activation at 0.5 mM, 4.4fold at 1 mM, Ca2+-binding residues are D151, D173, and D177 in PelN) [Li 2014]; K+ (19% activation at 0.5 mM) [Li 2014]; Mg2+ (25% activation at 0.5 mM) [Li 2014]; Zn2+ (16% activation at 0.5 mM) [Li 2014]
Inhibitors (-) in Paenibacillus sp.: Ba2+ (causes a severe loss of activity, 88% inhibition at 0.5 mM, 97% at 1 mM) [Li 2014]; Ca2+ (inhibitory above 1 mM) [Li 2014]; Cu2+ (20% inhibition at 0.5 mM) [Li 2014]; EDTA (complete inhibition at 0.5 mM) [Li 2014]; Fe2+ (18% inhibition at 0.5 mM, 43% at 1 mM) [Li 2014]; Mn2+ (25% inhibition at 0.5 mM, 43% at 1 mM) [Li 2014]; Triton X-100 and Tween-20 have a negligible influence on the activity at 0.5-1.0 mM [Li 2014]
Specific activity in Paenibacillus sp.: 2060 µmol/min/mg (purified recombinant enzyme, pH 9.8, 65°C) [Li 2014]
Function in Paenibacillus sp.: evolution (the enzyme belongs to the polysaccharide lyase family 1) [Li 2014]; invariant amino acids involved in catalytic function mainly comprised the catalytic residues R275, K244, and R280, and the Ca2+-binding residues D151, D173, and D177 in PelN [Li 2014]
Source tissue in Paenibacillus sp.: culture medium highest enzyme production in medium supplemented with pectin [Soriano 2005]
pH optimum in Paenibacillus sp.: 9.8 [Li 2014]
pH range in Paenibacillus sp.: 7.6-10.4 (activity range, recombinant enzyme) [Li 2014]
Temperature optimum in Paenibacillus sp.: 65 °C [Li 2014]
Temperature range in Paenibacillus sp.: 35-75 °C (activity range, recombinant enzyme, 14.8% of maximal activity at 35°C, 18% at 75°C) [Li 2014]
Thermal stability in Paenibacillus sp.: 45-50 °C (purified recombinant PelN displays a half-life of around 9 h and 42 h at 50°C and 45°C, respectively) [Li 2014]
Cloning in Paenibacillus sp.: gene pelN, DNA and amino acid sequence determination and analysis, recombinant enzyme expression in recombinant Escherichia coli strain BL21(DE3) [Li 2014]
Purification in Paenibacillus sp.: recombinant enzyme PelN 3fold from Escherichia coli strain BL21(DE3) [Li 2014]
Application in Paenibacillus sp.: environmental protection (biotechnological applications of microbial pectate lyases in plant fiber processing are considered as environmentally friendly. As such, they become promising substitutes for conventional chemical degumming process) [Li 2014]; industry (biotechnological applications of microbial pectate lyases in plant fiber processing are considered as environmentally friendly. As such, they become promising substitutes for conventional chemical degumming process) [Li 2014]

Protein in Actinomadura keratinilytica: studied in [Saoudi 2015]
Substrates and products in Actinomadura keratinilytica: best substrate: low-esterified pectin [Saoudi 2015]; pectin -> unsaturated oligogalacturonides (32% esterification, best substrate. At 54% esterification, about 70% of the activity with pectin of 32% esterification) [Saoudi 2015]; polygalacturonate -> unsaturated oligogalacturonides (about 75% of the activity with pectin of 32% esterification) [Saoudi 2015]
Metals and ions in Actinomadura keratinilytica: Ba2+ (1 mM, 216% of initial activity) [Saoudi 2015]; Ca2+ (1 mM, 306% of initial activity. Presence of Ca2+ enhances thermoactivity and thermostability) [Saoudi 2015]; Co2+ (1 mM, 180% of initial activity) [Saoudi 2015]; Fe2+ (1 mM, 126% of initial activity) [Saoudi 2015]; Mg2+ (1 mM, 226% of initial activity) [Saoudi 2015]; Mn2+ (1 mM, 268% of initial activity) [Saoudi 2015]; Zn2+ (1 mM, 202% of initial activity) [Saoudi 2015]
Inhibitors (-) in Actinomadura keratinilytica: Cd2+ (1 mM, no residual activity) [Saoudi 2015]; Cu2+ (1 mM, 51% of initial activity) [Saoudi 2015]; EDTA (complete inhibition) [Saoudi 2015]; Hg2+ (1 mM, no residual activity) [Saoudi 2015]
KM in Actinomadura keratinilytica: 0.45 mM for Polygalacturonate (pH 9.0, 55°C) [Saoudi 2015]
Specific activity in Actinomadura keratinilytica: 21889 µmol/min/mg (pH 9.0, 55°C) [Saoudi 2015]
Localisation in Actinomadura keratinilytica: extracellular [Saoudi 2015]
Source tissue in Actinomadura keratinilytica: culture fluid [Saoudi 2015]
Subunits in Actinomadura keratinilytica: monomer (1 * 34000, SDS-PAGE, 1 * 34125, MALDI-TOF) [Saoudi 2015]
Molecular weight in Actinomadura keratinilytica: 34000 Da (gel filtration) [Saoudi 2015]
pH optimum in Actinomadura keratinilytica: 10.5 [Saoudi 2015]
pH range in Actinomadura keratinilytica: 7.5-12 [Saoudi 2015]
Temperature optimum in Actinomadura keratinilytica: 70 °C [Saoudi 2015]
Thermal stability in Actinomadura keratinilytica: 70 °C (half-life 18 h) [Saoudi 2015]; 80 °C (half-life 12 h) [Saoudi 2015]; 90 °C (half-life 7 h) [Saoudi 2015]; 100 °C (half-life 2 h) [Saoudi 2015]
Names used in Actinomadura keratinilytica: Pel-20 [Saoudi 2015]

Protein in Aspergillus nidulans: studied in [Zhao 2007]; plyH (Q5ATC7) [Yadav 2009]
Substrates and products in Aspergillus nidulans: PelA efficiently macerates mung bean hypocotyls and potato tuber tissues into single cells [Zhao 2007]; pectin -> ? (low-esterified pectin (30%) is the optimum substrate for the PelA, higher-esterified pectin is hardly cleaved) [Zhao 2007]; polygalacturonic acid -> ? [Zhao 2007]
Metals and ions in Aspergillus nidulans: Ag+ (1 mM, stimulates activity up to 120%) [Zhao 2007]; Ca2+ (1 mM, activity is enhanced by 1209%) [Zhao 2007]; Fe2+ (1 mM, stimulates activity up to 592%) [Zhao 2007]; Fe3+ (1 mM, stimulates activity up to 348%) [Zhao 2007]; Mg2+ (1 mM, stimulates activity up to 368%) [Zhao 2007]; Mn2+ (1 mM, activity is enhanced by 1221%) [Zhao 2007]
Inhibitors (-) in Aspergillus nidulans: Cu2+ (1 mM, 91% inhibition) [Zhao 2007]; EDTA (1 mM, completely represses PelA enzyme activity) [Zhao 2007]; Zn2+ (1 mM, 40% inhibition) [Zhao 2007]
KM in Aspergillus nidulans: Km of 0.50 mg/ml for polygalacturonic acid [Zhao 2007]
Subunits in Aspergillus nidulans: monomer (1 * 40000, SDS-PAGE) [Zhao 2007]
Molecular weight in Aspergillus nidulans: 40000 Da (gel filtration) [Zhao 2007]
pH optimum in Aspergillus nidulans: 8-9.5 [Zhao 2007]
pH range in Aspergillus nidulans: 7.5-10 (pH 7.5: about 50% of maximal activity, pH 10: about 50% of maximal activity) [Zhao 2007]
Temperature optimum in Aspergillus nidulans: 50 °C [Zhao 2007]
Temperature range in Aspergillus nidulans: 30-70 °C (about 50% of maximal activity at 30°C and at 70°C) [Zhao 2007]
pH stability in Aspergillus nidulans: 6-8 (40°C, 1 h, stable) [Zhao 2007]
Thermal stability in Aspergillus nidulans: 50 °C (half-life: 1 h) [Zhao 2007]; 60 °C (readily inactivated above) [Zhao 2007]
Cloning in Aspergillus nidulans: expression in Escherichia coli [Zhao 2007]
Names used in Aspergillus nidulans: pectate lyase A [Zhao 2007]; PelA [Zhao 2007]

Protein in Volvariella volvacea: A0A097PUC5 [Shi 2015]
Substrates and products in Volvariella volvacea: polygalacturonic acid -> unsaturated oligogalacturonides [Shi 2015]
Metals and ions in Volvariella volvacea: Ca2+ (0.1 mM, 180% of initial activity. Presence of Ca2+ enhances thermal stability) [Shi 2015]
Inhibitors (-) in Volvariella volvacea: EDTA (1 mM, 2% of initial activity) [Shi 2015]; SDS (1 mM, 57% of initial activity) [Shi 2015]
Specific activity in Volvariella volvacea: 30.07 µmol/min/mg (pH 10, 60°C) [Shi 2015]
Post-translational modification in Volvariella volvacea: glycoprotein (sequence contains one conserved and one nonconserved potential N-glycosylation site (N-X-S/T) at the residues N95 and N198, respectively. Protein has only one N-glycan attached to residue N95) [Shi 2015]
Variants in Volvariella volvacea: N198A (95% of wild-type activity) [Shi 2015]; N198D (77% of wild-type activity) [Shi 2015]; N198Q (72% of wild-type activity) [Shi 2015]; N95A (38% of wild-type activity) [Shi 2015]; N95D (51% of wild-type activity) [Shi 2015]; N95Q (54% of wild-type activity) [Shi 2015]; N95S (81% of wild-type activity) [Shi 2015]
Subunits in Volvariella volvacea: x * 34088, calculated from sequence, x * 37500 and x * 35000, SDS-PAGE, glycosylated and unglycosylated protein, respectively [Shi 2015]
pH optimum in Volvariella volvacea: 10 [Shi 2015]
Temperature optimum in Volvariella volvacea: 55 °C (mutant N198Q) [Shi 2015]; 60 °C (wild-type and mutants) [Shi 2015]
pI in Volvariella volvacea: 8.8 (calculated from sequence) [Shi 2015]
pH stability in Volvariella volvacea: 4-11 (4°C, 24 h, more than 80% residual activity) [Shi 2015]
Thermal stability in Volvariella volvacea: 40 °C (1h, more than 60% residual activity) [Shi 2015]; 47.9 °C (melting temperature, mutant N198Q) [Shi 2015]; 48.7 °C (melting temperature, mutant N198D) [Shi 2015]; 48.9 °C (melting temperature, mutant N198A) [Shi 2015]; 50.7 °C (melting temperature, mutant N95S) [Shi 2015]; 52 °C (melting temperature, wild-type) [Shi 2015]
Names used in Volvariella volvacea: PelA [Shi 2015]

Protein in Thermoanaerobacter italicus: nov., pectate lyase a and pectate lyase b [Kozianowsky 1997]
Substrates and products in Thermoanaerobacter italicus: pectate -> ? [Kozianowsky 1997]; pectin -> ? [Kozianowsky 1997]
Metals and ions in Thermoanaerobacter italicus: Ca2+ (stimulates) [Kozianowsky 1997]
Inhibitors (-) in Thermoanaerobacter italicus: EDTA [Kozianowsky 1997]
KM in Thermoanaerobacter italicus: Km for citrus pectin: 5.0 g/l [Kozianowsky 1997]; Km for pectate: 0.5 g/l [Kozianowsky 1997]
Subunits in Thermoanaerobacter italicus: dimer (1 * 93000 + 1 * 158000, pectate lyase b, SDS-PAGE) [Kozianowsky 1997]; monomer (1 * 135000, pectate lyase a, SDS-PAGE) [Kozianowsky 1997]
Molecular weight in Thermoanaerobacter italicus: pectate lyase b shows two bands in non-denaturing PAGE: 200000 Da and 252000 Da [Kozianowsky 1997]; 93000 Da (1 * 93000 + 1 * 158000, pectate lyase b, SDS-PAGE) [Kozianowsky 1997]; 135000 Da (1 * 135000, pectate lyase a, SDS-PAGE) [Kozianowsky 1997]; 148000 Da (pectate lyase a, non-denaturing PAGE) [Kozianowsky 1997]; 158000 Da (1 * 93000 + 1 * 158000, pectate lyase b, SDS-PAGE) [Kozianowsky 1997]
pH optimum in Thermoanaerobacter italicus: 8 (pectate lyase a) [Kozianowsky 1997]; 9 (pectate lyase B) [Kozianowsky 1997]
pH range in Thermoanaerobacter italicus: 6-10 (pH 6.0: about 40% of maximal activity, pH 10.0: about 50% of maximal activity, pectate lyase a) [Kozianowsky 1997]; 7-10 (pH 7.0: about 35% of maximal activity, pH 10.0: 50% of maximal activity, pectate lyase b) [Kozianowsky 1997]
Temperature optimum in Thermoanaerobacter italicus: 75 °C (pectate lyase a) [Kozianowsky 1997]; 80 °C (pectate lyase b) [Kozianowsky 1997]
Temperature range in Thermoanaerobacter italicus: 60-85 °C (60°C: about 55% of maximal activity, 80°C: about 90% of maximal activity, 85°C: about 20% of maximal activity, pectate lyase a) [Kozianowsky 1997]; 60-90 °C (60°C: about 45% of maximal activity, 90°C: about 30% of maximal activity, pectate lyase b) [Kozianowsky 1997]
Thermal stability in Thermoanaerobacter italicus: 70 °C (2 h, about 10% loss of activity) [Kozianowsky 1997]; 80 °C (half-life: about 60 min) [Kozianowsky 1997]; 90 °C (complete loss of activity after 5 min) [Kozianowsky 1997]
Purification in Thermoanaerobacter italicus: pectate lyase a and pectate lyase b [Kozianowsky 1997]

Protein in Pseudonocardia sp.: studied in [Brühlmann 1995, Payasi 2009]
Substrates and products in Pseudonocardia sp.: pectin -> ? (no activity with 93% esterified pectin) [Brühlmann 1995]; polygalacturonic acid -> unsaturated oligogalacturonate (endo-cleavage; product: wide range of 4,5-unsaturated oligogalacturonates, further depolymerized to unsaturated dimer and trimer) [Brühlmann 1995]; pectin -> ? [Payasi 2009]; polygalacturonate -> unsaturated oligogalacturonides (pectate lyase cleaves the alpha-1,4 glycosidic bonds of polygalacturonate via a beta-elimination reaction) [Payasi 2009]
Metals and ions in Pseudonocardia sp.: Ca2+ (required) [Brühlmann 1995]; Ca2+ (maximal activity at 0.2 mM Ca2+) [Brühlmann 1995]; Mg2+ (41% of the activation with Ca2+) [Brühlmann 1995]; Sr2+ (21% of the activation with Ca2+) [Brühlmann 1995]; Ca2+ (optimum Ca2+ concentration at 0.2 mM) [Payasi 2009]
Inhibitors (-) in Pseudonocardia sp.: EDTA (inhibits activity with polygalacturonate, no inhibition of the ability to cleave protopectin of Boehmeria nivea) [Brühlmann 1995]
KM in Pseudonocardia sp.: Km for polygalacturonate: 0.019 g/l [Brühlmann 1995]
Localisation in Pseudonocardia sp.: extracellular [Brühlmann 1995]
Post-translational modification in Pseudonocardia sp.: no modification (contains no carbohydrate) [Brühlmann 1995]
Subunits in Pseudonocardia sp.: monomer (1 * 31000, SDS-PAGE) [Brühlmann 1995]
Molecular weight in Pseudonocardia sp.: 31000 Da (1 * 31000, SDS-PAGE) [Brühlmann 1995]; 10000000 Da (matrix-assisted laser desorption ionization mass spectrometry) [Brühlmann 1995]; 31000 Da (SDS-PAGE) [Payasi 2009]
pH optimum in Pseudonocardia sp.: 10.3 [Payasi 2009]
Temperature optimum in Pseudonocardia sp.: 70 °C [Brühlmann 1995, Payasi 2009]
pI in Pseudonocardia sp.: 10 (isoelectric focusing) [Payasi 2009]
pH stability in Pseudonocardia sp.: 6-8 (optimal stability in the range) [Brühlmann 1995]
Thermal stability in Pseudonocardia sp.: Ca2+ and sodium polygalacturonate improve thermal stability [Brühlmann 1995]; 50 °C (1 h, loss of activity) [Brühlmann 1995]
Names used in Pseudonocardia sp.: PelA [Payasi 2009]

Protein in Streptomyces thermocarboxydus: studied in [Miyairi 2004]; pelA (C6L867) [Tonouchi 2010]
Substrates and products in Streptomyces thermocarboxydus: oligogalacturonic acid -> ? (the enzyme acts on polygalacturonic acids and oligogalacturonic acids over digalacturonic acid and better on the larger galacturonic acids until at least DP8) [Miyairi 2004]; pectin -> ? (better substrate for pectate lyase I than polygalacturonic acid) [Miyairi 2004]; polygalacturonic acid -> 4,5-unsaturated digalacturonic acid + 4,5-unsaturated trigalacturonic acid + oligogalacturonic acid (endo-type reaction, little action on highly esterified polygalacturonic acid methylglucoside.The enzyme acts on polygalacturonic acids and oligogalacturonic acids over digalacturonic acid and better on the larger galacturonic acids until at least DP8) [Miyairi 2004]; polygalacturonate -> unsaturated 4,5-digalacturonate + unsaturated 4,5-trigalacturonate [Tonouchi 2010]
Metals and ions in Streptomyces thermocarboxydus: Ca2+ (maximal activity at 0.6 mM) [Miyairi 2004]; Ca2+ (dependent on) [Tonouchi 2010]
Specific activity in Streptomyces thermocarboxydus: 3.03 µmol/min/mg (purified recombinant enzyme) [Tonouchi 2010]; 177 µmol/min/mg (purified native enzyme) [Tonouchi 2010]
Subunits in Streptomyces thermocarboxydus: x * 28000, SDS-PAGE [Miyairi 2004]
Molecular weight in Streptomyces thermocarboxydus: 28000 Da (x * 28000, SDS-PAGE) [Miyairi 2004]; 23900 Da (mature enzyme, electrospray ionization mass spectrometry) [Tonouchi 2010]; 23960 Da (mature enzyme, calculated from amino acid sequence) [Tonouchi 2010]; 28000 Da (recombinant His-tagged enzyme, SDS-PAGE) [Tonouchi 2010]
pH optimum in Streptomyces thermocarboxydus: 9 [Miyairi 2004]
Thermal stability in Streptomyces thermocarboxydus: 50 °C (stable up to) [Miyairi 2004]; 30-40 °C (inactivation of recombinant PL I occurs above 30°C whereas the activity of native PL I is stable up to 40°C) [Tonouchi 2010]
Cloning in Streptomyces thermocarboxydus: expressed in Escherichia coli Origami cells [Tonouchi 2010]
Purification in Streptomyces thermocarboxydus: pectate lyase I [Miyairi 2004]; Ni-NTA column chromatography, gel filtration [Tonouchi 2010]
Names used in Streptomyces thermocarboxydus: pectate lyase I [Miyairi 2004]; PL I [Miyairi 2004]; PelA [Tonouchi 2010]; PL I (an endo-acting family 3 pectate lyase) [Tonouchi 2010]

References:
[Kozianowsky 1997] Kozianowsky, G.; Canganella, F.; Rainey, F.A.; Hippe, H.; Antranikian, G. Purification and characterization of thermostable pectate-lyases from a newly isolated thermophilic bacterium, Thermoanaerobacter italicus sp. nov (1997), Extremophiles, 1, 171-182.
[Brühlmann 1995] Brühlmann, F. Purification and characterization of an extracellular pectate lyase from an amycolata sp. (1995), Appl. Environ. Microbiol., 61, 3580-3585.
[Dixit 2004] Dixit, V.S.; Kumar, A.R.; Pant, A.; Khan, M.I. Low molecular mass pectate lyase from Fusarium moniliforme: similar modes of chemical and thermal denaturation (2004), Biochem. Biophys. Res. Commun., 315, 477-484.
[Miyairi 2004] Miyairi, K.; Ogasawara, A.; Tonouchi, A.; Hosaka, K.; Kudou, M.; Okuno, T. Low-molecular-weight pectate lyase from Streptomyces thermocarboxydus (2004), J. Appl. Glycosci., 51, 1-7.
[Soriano 2005] Soriano, M.; Diaz, P.; Pastor, F.I. Pectinolytic systems of two aerobic sporogenous bacterial strains with high activity on pectin (2005), Curr. Microbiol., 50, 114-118.
[Margesin 2005] Margesin, R.; Fauster, V.; Fonteyne, P.A. Characterization of cold-active pectate lyase from psychrophilic Mrakia frigida (2005), Lett. Appl. Microbiol., 40, 453-459.
[Niture 2008] Niture, S.K.; Kumar, A.R.; Parab, P.B.; Pant, A. Inactivation of polygalacturonase and pectate lyase produced by pH tolerant fungus Fusarium moniliforme NCIM 1276 in a liquid medium and in the host tissue (2008), Microbiol. Res., 163, 51-62.
[Zhao 2007] Zhao, Q.; Yuan, S.; Zhang, Y.; Zhu, H.; Dai, C.; Yang, F.; Han, F. Expression, purification and characterization of pectate lyase A from Aspergillus nidulans in Escherichia coli (2007), World J. Microbiol. Biotechnol., 23, 1057-1064.
[Yang 2008] Yang, S.; Peng, Q.; Zhang, Q.; Yi, X.; Choi, C.J.; Reedy, R.M.; Charkowski, A.O.; Yang, C. Dynamic regulation of GacA in type III secretion, pectinase gene expression, pellicle formation, and pathogenicity of Dickeya dadantii (Erwinia chrysanthemi 3937) (2008), Mol. Plant Microbe Interact., 21, 133-142.
[Yadav 2009] Yadav, P.K.; Singh, V.K.; Yadav, S.; Yadav, K.D.; Yadav, D. In silico analysis of pectin lyase and pectinase sequences (2009), Biochemistry, 74, 1049-1055.
[Tonouchi 2010] Tonouchi, A.; Hara, Y.; Umehara, R.; Sanuki, T.; Fukusawa, T.; Miyairi, K. Cloning of the gene encoding an endo-acting pectate lyase from Streptomyces thermocarboxydus (2010), Biosci. Biotechnol. Biochem., 74, 433-436.
[Payasi 2009] Payasi, A.; Sanwal, R.; Sanwal, G. Microbial pectate lyases: Characterization and enzymological properties (2009), World J. Microbiol. Biotechnol., 25, 1-14.
[Yamazaki 2011] Yamazaki, A.; Li, J.; Hutchins, W.C.; Wang, L.; Ma, J.; Ibekwe, A.M.; Yang, C.H. Commensal effect of pectate lyases secreted from Dickeya dadantii on proliferation of Escherichia coli O157:H7 EDL933 on lettuce leaves (2011), Appl. Environ. Microbiol., 77, 156-162.
[Li 2014] Li, X.; Wang, H.; Zhou, C.; Ma, Y.; Li, J.; Song, J. Cloning, expression and characterization of a pectate lyase from Paenibacillus sp. 0602 in recombinant Escherichia coli (2014), BMC Biotechnol., 14, 18.
[Hassan 2013] Hassan, S.; Shevchik, V.E.; Robert, X.; Hugouvieux-Cotte-Pattat, N. PelN is a new pectate lyase of Dickeya dadantii with unusual characteristics (2013), J. Bacteriol., 195, 2197-2206.
[Shi 2015] Shi, A.; Hu, H.; Zheng, F.; Long, L.; Ding, S. Biochemical characteristics of an alkaline pectate lyase PelA from Volvariella volvacea roles of the highly conserved N-glycosylation site in its secretion and activity (2015), Appl. Microbiol. Biotechnol., 99, 3447-3458 .
[Saoudi 2015] Saoudi, B.; Habbeche, A.; Kerouaz, B.; Haberra, S.; Ben Romdhane, Z.; Tichati, L.; Boudelaa, M.; Belghith, H.; Gargouri, A.; Ladjama, A. Purification and characterization of a new thermoalkaliphilic pectate lyase from Actinomadura keratinilytica Cpt20 (2015), Process Biochem., 50, 2259-2266 .